# SAC7

Organism: Saccharomyces cerevisiae S288C
Source: Gene Ontology annotations (SGD)

Regulated targets (1):
- RHO1 (S000006369), Rho family GTPase RHO1: target of GTPase activator activity, direct assay, PMID 9038344

Regulator gene: S000002797, GTPase-activating protein SAC7
